Caption: The PI3/AKT/mTOR signaling pathway in tumor cells and regulation by bioactive peptides of the PI3/AKT/mTOR signaling pathway. The PI3/AKT/mTOR pathway is an important signaling pathway for intracellular glucose metabolism, lipid metabolism, and protein metabolism. Small regulatory polypeptide of amino acid response (SPAR) reduced the activity of mTORC, while tumstatin inhibited the mTOR pathway.
Paper: Advances in the Regulatory Effects of Bioactive Peptides on Metabolic Signaling Pathways in Tumor Cells. Hongwei Cui, et al. J Cancer. 2019;10(11):2425-2433. PMC6584345, F1
Pathway figure: PI3/AKT/mTOR signaling pathway in tumor cells and regulation by bioactive peptides of the PI3/AKT/mTOR signaling pathway
